Pathway figure: Transcriptome Changes in Colorectal Cancer Cells upon Treatment with Avicequinone B
Paper: Transcriptome Changes in Colorectal Cancer Cells upon Treatment with Avicequinone B. Yanet Ocampo, et al. Adv Pharm Bull. 2020 Sep;10(4):638-647. PMC7539315, F5
Text mining of the figure suggests these Homo sapiens genes: STAM, GFAP, GSS, LPCAT3, TF, STEAP3, CP, PCBP2, NCOA4

Caption: Additionally, avicequinone B significantly impacted five cancer pathways -including bladder cancer (KEGG: 05219), pancreatic cancer (KEGG: 05212), and breast cancer (KEGG: 05224) ()- displaying a shared differential expression of genes related to cellular proliferation, differentiation and/or migration (ERK and EGFR), as well as cell cycle progression (p21 and E2F). Interestingly, the test compound down-regulated oncogenes (FGFR3 and HES1) and genes belonging to the WNT family, while up-regulated tumor suppressor genes (BRCA2). Gene pathway analysis also revealed that avicequinone B impacted pathways related to development and homeostasis (JAK-STAT signaling pathway-KEGG: 04630) (); regulated cell death (ferroptosis- KEGG: 04216) (); cellular interactions (cellular adhesion molecules-KEGG: 04514); cellular proliferation and survival (PI3K-AKT signaling pathway-KEGG: 04151; and MAPK signaling pathway-KEGG: 04010) ( and ).
